Automatic matches of the figure's words to Homo sapiens gene names (unchecked): NLRP3, GSDMD, FAS, BAX, EIF2A

Caption: Influences of apoptosis and pyroptosis on the progression of pneumoconiosis. The activation of Fas/FasL pathway mediated by silica results in apoptosis. Cytochrome c can lead to the combination of APAF-1 and pro-caspase 9, resulting in the enzymatic cascade and apoptosis. Caspase-3 is activated by caspase-8, initiating a caspase-cascade and cell apoptosis. The inhibition of Caspase-12 results in apoptosis. TNFR1/Phox interaction inhibits the formation of mtROS, reducing macrophage apoptosis. TNF-α, NO, and exosomes are also involved in the development of apoptosis. Pyroptosis is mediated by the activation of NLRP3 inflammasome
Paper: A comprehensive retrospect on the current perspectives and future prospects of pneumoconiosis. Xiaomin Hou, et al. Front Public Health. 2024;12(NA). PMC11757636, F4
Pathway figure: Influences of apoptosis and pyroptosis on the progression of pneumoconiosis
